GNA12: pathway-derived functional interactions
Reactome functional interaction network. Organism: Homo sapiens.

- GNA12 acts on [activation] AKAP13, ARHGEF1, CDH1, CTNNA1, CTNNB1, CTNND1, RHOA.
- GNA12 is acted on by [activation] F2R, LPAR1.
- GNA12 is acted on by [catalysis, same complex, shared input] F2RL2, F2RL3.
- GNA12 is functionally linked, without direction, to [same complex, shared input] ADRA1A, ADRA1B, ADRA1D, ARHGEF12, BTK, EDN1, EDNRA, GNB1, GNG2, PLXNB1, S1PR2, S1PR3, S1PR4, S1PR5.
- GNA12 is functionally linked, without direction, to [same complex] GNA13.
- GNA12 is inhibited by (-) [inhibition, same complex, shared input] TBXA2R.